A biosynthetic gene cluster
Organism: Nostoc sp. UIC 10630 (NCBI taxon 2100146)
Biosynthetic class: NRPS
Locus: MN701092, positions 1-40193. Evidence linking the locus to the compound: Correlation of genomic and metabolomic data [doi:10.1021/acschembio.9b00993]
Annotation: completeness complete, quality questionable.

Annotated genes
- aptE (QID92166.1): 2-isopropylmalate synthase
- aptD (QID92167.1): nonribosomal peptide synthetase
- aptC (QID92168.1): nonribosomal peptide synthetase
- aptB (QID92169.1): nonribosomal peptide synthetase
- aptA (QID92170.1): nonribosomal peptide synthetase

References: doi:10.1021/acschembio.9b00993

This cluster makes anabaenopeptin UIC827 (MIBiG BGC0003227).

Compounds
- anabaenopeptin UIC827: C44H57N7O9, 827.4218 Da; SMILES CC(C)[C@H]1NC(=O)[C@@H](NC(=O)N[C@@H](CC2=CC=CC=C2)C(=O)O)CCCCNC(=O)[C@@H](CCC2=CC=C(O)C=C2)NC(=O)CN(C)C(=O)[C@@H](CCC2=CC=CC=C2)NC1=O; structure evidence: Other (Compound isolation and structural elucidation ) [doi:10.1021/acschembio.9b00993]